Proposed mechanism for the mast cell stabilizing effects of IFNA
Impaired cortical actin dynamics via lanosterol-dependent HMG-CoA reductase downregulation mediates IFN-α-induced mast cell stabilization. Rema Naskar, et al. J Biol Chem. 2026 Jul;302(7). PMC13279192, F7

Schematic representation of the proposed mechanism for the mast cell stabilizing effects of IFN-α. IFN-α induces transcriptional suppression of the CYP51A1 gene in mast cells. This attenuates the conversion of lanosterol to downstream intermediates in the cholesterol biosynthesis pathway. Consequently, lanosterol accumulates, triggering both SREBP-mediated transcriptional suppression and ERAD-mediated degradation of HMGCR. This HMGCR downregulation leads to the blockade of the MVA pathway, which is responsible for the synthesis of FPP and GGPP required for prenylation of various proteins and small biomolecules. The shortage of these nonsterol isoprenoids results in the loss of cortical actin dynamics via a mechanism that warrant further investigation. This lack of dynamic actin rearrangement obstructs recruitment of PLC-γ1 to LAT, thereby preventing the assembly of multiprotein signaling complex essential for PLC-γ1 activation and the subsequent extracellular influx of Ca2+. ERAD, the endoplasmic reticulum-associated degradation; FPP, farnesyl pyrophosphate; GGPP, geranylgeranyl pyrophosphate; HMGCR, HMG-CoA reductase; IFN-α, interferon-α; MVA, mevalonate; LAT, linker for activation of T cell; PLC-γ1, phospholipase C-γ1; SREBP, sterol regulatory element-binding protein

Candidate Homo sapiens genes, from OCR of the figure and alias matching: CYP51A1, TNF, LAT
Candidate Mus musculus genes, from OCR of the figure and alias matching: Ifna, da, ag, Tnf, Lat
